3,4-epoxy-1-butene
Mus musculus, Comparative Toxicogenomics Database, MeSH C024370

Interactions in context:
- XPC protein affects the susceptibility to 3,4-epoxy-1-butene (PMID 16094661)
